One subsystem of Larocque2014 - Clostridium metabolic network reconstruction (BioModels MODEL1407050000), a genome-scale metabolic model of Clostridioides difficile 630: 10 reactions.

reaction | equation | compartment | EC | gene rule | PMID
isocitrate:NADP+ oxidoreductase | NADP+ + isocitrate → CO2 + H+ + NADPH + 2-oxoglutarate | cytosol | 1.1.1.42 | - | -
2-oxoglutarate dehydrogenase complex | CoA + NAD+ + 2-oxoglutarate → CO2 + NADH + H+ + succinyl-CoA | cytosol | 1.8.1.4 | - | -
succinyl-CoA synthase | CoA + ATP + succinate ⇌ phosphate + ADP + succinyl-CoA | cytosol | 6.2.1.5 | - | -
isocitrate hydro-lyase | isocitrate ⇌ H2O + cis-aconitate | cytosol | 4.2.1.3 | - | -
citrate hydro-lyase | citrate ⇌ H2O + cis-aconitate | cytosol | 4.2.1.3 | - | -
pyruvate carboxylase | pyruvate + ATP + H+ + bicarbonate → phosphate + ADP + oxaloacetate | cytosol | 6.4.1.1 | - | -
acetyl-CoA:oxaloacetate C-acetyltransferase | acetyl-CoA + H2O + oxaloacetate → CoA + citrate | cytosol | 2.3.3.1 | - | -
malate:NAD+ oxidoreductase | NAD+ + (S)-malate ⇌ NADH + H+ + oxaloacetate | cytosol | 1.1.1.37 | - | -
isocitrate dehydrogenase (NAD+) | NAD+ + isocitrate → CO2 + NADH + H+ + 2-oxoglutarate | cytosol | 1.1.1.41 | - | -
fumarate hydratase | (S)-malate → H2O + fumarate | cytosol | 4.2.1.2 | - | -

Subsystem: Citrate cycle (TCA cycle)